A KEGG ortholog group

Diseases
  Familial idiopathic basal ganglia calcification (H01574)

Functional classification
  KEGG Orthology (KO) > Brite Hierarchies > Protein families: signaling and cellular processes > Transporters
  Transporters > Solute carrier family (SLC) > SLC20: Type III Na+-phosphate cotransporter

The ortholog described above: solute carrier family 20 (sodium-dependent phosphate transporter)
KEGG ortholog K14640
Symbol: SLC20A, PIT

Genes in model organisms
  Homo sapiens (human): SLC20A1, SLC20A2
  Mus musculus (house mouse): Slc20a1, Slc20a2
  Drosophila melanogaster (fruit fly): NaPi-III
  Caenorhabditis elegans (nematode): pitr-2, pitr-3, pitr-1, pitr-5
  Saccharomyces cerevisiae (budding yeast): PHO89
  Arabidopsis thaliana (thale cress): PHT2;1
  Rattus norvegicus (rat): Slc20a2, Slc20a1
  Danio rerio (zebrafish): slc20a1b, slc20a1a
  Oryza sativa japonica (Japanese rice): 4329844

Cross-references
  GO: 0005315 0005436 0015321
  TC: 2.A.20.2

References
  Virkki LV et al. Phosphate transporters: a tale of two solute carrier families. Am J Physiol Renal Physiol 293:F643-54 (2007) doi:10.1152/ajprenal.00228.2007
